# hydroxylation protein CepL
KEGG ortholog K16433
Symbol: cepL

Pathways:
* Biosynthesis of vancomycin group antibiotics (map01055)

Functional classification:
* KEGG Orthology (KO) > Brite Hierarchies > Protein families: metabolism > Polyketide biosynthesis proteins
* Polyketide biosynthesis proteins > Nonribosomal peptide tailoring proteins > Others

References:
* Xu L et al. Complete genome sequence and comparative genomic analyses of the vancomycin-producing Amycolatopsis orientalis. BMC Genomics 15:363 (2014) doi:10.1186/1471-2164-15-363
